2-Anthramine
KEGG compound C14417
Also called: 2-Aminoanthracene

Properties
* Formula: C14H11N
* Exact mass: 193.0891
* Mol weight: 193.24

Cross-references
* CAS: 613-13-8
* PubChem: 17395417
* ChEBI: 34260
* NIKKAJI: J3.650A
